Organism: Homo sapiens
EC: 1.3.1.2
Location: Cytoplasm
General function: Involved in electron carrier activity
Specific function: Involved in pyrimidine base degradation. Catalyzes the reduction of uracil and thymine. Also involved the degradation of the chemotherapeutic drug 5-fluorouracil.
Domains: Pyr_redox_2 (PF07992), DHO_dh (PF01180)

## Reactions
reaction R00978 (experimental data)
reaction R01415 (experimental data)
reaction R08226 (experimental data)

## Pathways
Beta Ureidopropionase Deficiency (SMP00172); beta-alanine biosynthesis; beta-Alanine metabolism (map00410); beta-Alanine metabolism (map00410); Carnosinuria, carnosinemia (SMP00493); Dihydropyrimidinase Deficiency (SMP00178); Drug metabolism - other enzymes (map00983); GABA-Transaminase Deficiency (SMP00351); MNGIE (Mitochondrial Neurogastrointestinal Encephalopathy) (SMP00202); Pantothenate and CoA biosynthesis (map00770); Pyrimidine metabolism (map00240); Pyrimidine metabolism (map00240); UMP Synthase Deficiency (Orotic Aciduria) (SMP00219); Ureidopropionase Deficiency (SMP00492)

## Associated metabolites
Dihydrouracil; Uracil (PMID 17139284, 17016423, 10592235); Thymine; Dihydrothymine; FAD; Flavin mononucleotide (PMID 17139284, 17016423, 10592235); Fe2+; NADP; NADPH; Fluorouracil (PMID 3752956, 8045919); Capecitabine (PMID 11587492, 12481438, 11291832, 12527930, 11081570, 12866042, 15132128, 15134221, 15763604); Hydrogen Ion; 5,6-Dihydro-5-fluorouracil

## Gene Ontology
Biological process: beta-alanine biosynthetic process; purine nucleobase catabolic process; thymidine catabolic process; thymine catabolic process; UMP biosynthetic process; uracil catabolic process
Cellular component: cytosol
Component: cell part; intracellular part; cytoplasm
Function: binding; catalytic activity; oxidoreductase activity; oxidoreductase activity, acting on the ch-ch group of donors; electron carrier activity; metal cluster binding; iron-sulfur cluster binding; dihydroorotate oxidase activity; oxidoreductase activity, acting on the ch-ch group of donors, quinone or related compound as acceptor; dihydroorotate dehydrogenase activity
Molecular function: metal ion binding; NADP binding; protein homodimerization activity; flavin adenine dinucleotide binding; 4 iron, 4 sulfur cluster binding; oxidoreductase activity; dihydroorotate oxidase activity; dihydropyrimidine dehydrogenase (NADP+) activity; iron-sulfur cluster binding
Process: metabolic process; nitrogen compound metabolic process; cellular nitrogen compound metabolic process; nucleobase, nucleoside, nucleotide and nucleic acid metabolic process; nucleobase, nucleoside and nucleotide metabolic process; nucleoside phosphate metabolic process; nucleotide metabolic process; cellular metabolic process; oxidation reduction; pyrimidine nucleotide metabolic process; pyrimidine nucleotide biosynthetic process; cellular aromatic compound metabolic process; nucleobase metabolic process; pyrimidine base metabolic process; pyrimidine base biosynthetic process; 'de novo' pyrimidine base biosynthetic process; pyrimidine nucleoside monophosphate biosynthetic process; pyrimidine ribonucleoside monophosphate biosynthetic process; ump biosynthetic process

## References
PMID 14702039, PMID 15489334, PMID 16710414, PMID 19608861, PMID 18187866, PMID 18987736, PMID 8083224, PMID 9135003, PMID 9464498, PMID 8892022, PMID 9170156, PMID 1512248, PMID 9439663, PMID 9266349

Protein: Dihydropyrimidine dehydrogenase [NADP(+)] (gene DPYD, UniProt Q12882, HMDBP00727, locus 1p22); also called DHPDHase, DPD, Dihydrothymine dehydrogenase, Dihydrouracil dehydrogenase